Ortholog: poly(beta-D-mannuronate) lyase
KEGG ortholog K01729
Symbol: algL
EC: 4.2.2.3

[Reactions catalysed]
  (Alginate)n <=> Oligouronide with 4-deoxy-alpha-L-erythro-hex-4-enopyranuronosyl group (R03706)

[Pathways]
  Fructose and mannose metabolism (map00051)
  Metabolic pathways (map01100)

[Functional classification]
  Enzymes > 4. Lyases > 4.2  Carbon-oxygen lyases > 4.2.2  Acting on polysaccharides > 4.2.2.3  mannuronate-specific alginate lyase

[Genes in model organisms]
  Pseudomonas aeruginosa PAO1: algL

[Cross-references]
  GO: 0045135

[References]
  Boyd A et al. Sequence of the algL gene of Pseudomonas aeruginosa and purification of its alginate lyase product. Gene 131:1-8 (1993) PMID:8370530
